Pharmacological Effects of Houttuynia cordata Thunb (H. cordata): A Comprehensive Review
Pharmacological Effects of Houttuynia cordata Thunb (H. cordata): A Comprehensive Review. Shahzad Rafiq, et al. Pharmaceuticals (Basel). 2022 Sep;15(9):1079. PMC9501394, F2

Mechanism of H. cordata acts as an anti-tumor agent. H. cordata suppresses cancerous cells by blocking NRF2/Bcl1, Bcl-xl signaling pathway and leading to apoptosis of cancerous cells [].

Text mining of the figure suggests these Homo sapiens genes: KEAP1, BCL2, BAX
